Organism: Rhodopseudomonas palustris (strain ATCC BAA-98 / CGA009)

Sub-pathway: (S)-malate from isocitrate
Step 2 of 2: Malate synthase G, gene glcB (RPA4216), UniProt Q6N234, EC 2.3.3.9
  glyoxylate + acetyl-CoA + H2O = (S)-malate + CoA + H(+) [RHEA:18181]
  Cofactors: Mg(2+)
  Location: Cytoplasm
  Evidence for the pathway: by sequence model

Pathway: glyoxylate cycle (carbohydrate metabolism) in Rhodopseudomonas palustris (strain ATCC BAA-98 / CGA009).
